Chrnb4 (MGI:MGI:87892)
GO-CAM causal activity model. Organism: Mus musculus.

Annotated activities:
- Chrnb4 acts causally upstream of or within locomotory behavior [mutant phenotype: PMID 15275829]
- Chrnb4 acts causally upstream of or within response to nicotine [genetic interaction: PMID 10531434]
- Chrnb4 acts causally upstream of or within synaptic transmission involved in micturition (occurs in bladder) [genetic interaction, mutant phenotype: PMID 10531434, PMID 10771006]
- Chrnb4 acts causally upstream of or within regulation of membrane potential (occurs in superior cervical ganglion) [genetic interaction: PMID 10531434]
- Chrnb4 acts causally upstream of or within behavioral response to nicotine [mutant phenotype: PMID 15537871]
- Chrnb4 acts causally upstream of or within regulation of smooth muscle contraction [mutant phenotype: PMID 10771006]
- Chrnb4 acts causally upstream of or within smooth muscle contraction (occurs in iris muscle) [genetic interaction: PMID 10531434]
- Chrnb4 acts causally upstream of or within synaptic transmission involved in micturition (occurs in autonomic ganglion) [mutant phenotype: PMID 10771006]
- Chrnb4 acts causally upstream of or within action potential (occurs in superior cervical ganglion; occurs in neuron) [genetic interaction: PMID 10531434]
Other statements:
- Chrnb4 (located in plasma membrane) [sequence orthology: PMID 19474315]